Protein: PAG1 (phosphoprotein membrane anchor with glycosphingolipid microdomains 1)
Species: Homo sapiens
Database: PhosphoSitePlus regulatory sites
Protein type: Adaptor/scaffold; Membrane protein, integral
UniProt: Q9NWQ8

Modified sites with a known effect (3):
- Y181 phosphorylation: NMVEDCLyETVKEIK | domain PAG | function: molecular association, regulation | protein binding: RASA1 (induced) | PMID 17389760
- Y299 phosphorylation: KRFSSLSyKSREEDP | domain PAG | function: molecular association, regulation | protein binding: LYN (induced) | PMID 18070987
- Y317 phosphorylation: EEEISAMySSVNKPG | domain PAG | function: molecular association, regulation | process: carcinogenesis, induced; cell growth, induced; apoptosis, inhibited | protein binding: LYN (induced); CSK (induced) | PMID 10790433; 17389760; 18070987; 25897081
